Reaction: L-threonine (MNXM142) [side 1] + L-valine (MNXM199) [side 2] + Na(+) (MNXM27) [side 1] = L-threonine (MNXM142) [side 2] + L-valine (MNXM199) [side 1] + Na(+) (MNXM27) [side 2]
Mass and charge balanced. Transport between compartments.

The same reaction in each source database:
- BiGG: Sodium [cytosol] + L-Threonine [cytosol] + L-Valine [extracellular] = L-Valine [cytosol] + Sodium [extracellular] + L-Threonine [extracellular]
- VMH: Sodium [extracellular] + L-threonine [extracellular] + L-valine [cytosol] => Sodium [cytosol] + L-threonine [cytosol] + L-valine [extracellular]

Names: Y+LAT2 Utilized transport

Source identifiers: BiGG r1879, VMH r1879
MetaNetX MNXR105791
